Pathway of thyroid hormone action.TSH, thyroid stimulating hormone; T4, thyroxine; T3, tri-iodothyronine; rT3, reverse T3; T2, di-iodothyronine; D1/D2/D3, iodothyronine deiodinases; TR, thyroid hormone receptor; RXR, retinoid X receptor
Genetics of Thyroid Function and Disease. Vijay Panicker. Clin Biochem Rev. 2011 Nov;32(4):165-175. PMC3219766, Figure 2

Candidate Homo sapiens genes, from OCR of the figure and alias matching: RXRB, RXRG, AKR1C2, RXRA, DLK1
